TMEM222 (transmembrane protein 222)
Signalling relations curated in SPIKE. Organism: Homo sapiens.

- Interacts with: GPANK1 (Y2H) [PMID 14667819]; ABHD16A (Y2H) [PMID 14667819, 17145710]; PRSS23 (Y2H) [PMID 16169070, 17145710]